POLR2A+POLR2B+POLR2C+POLR2D+POLR2E+POLR2F+POLR2G+POLR2H+POLR2I+POLR2J+POLR2J2+POLR2J3+POLR2K+POLR2L+POLR2M+POLR2M
Organism: Homo sapiens
Identifier: complex of O15514_P0CAP2_P19387_P19388_P24928_P30876_P36954_P52434_P52435_P53803_P61218_P62487_P62875_Q6EEV4_Q9GZM3_Q9H1A7

Regulation collected from pathway and interaction resources:
- AFF2 (AF4/FMR2 family member 2) activates POLR2A+POLR2B+POLR2C+POLR2D+POLR2E+POLR2F+POLR2G+POLR2H+POLR2I+POLR2J+POLR2J2+POLR2J3+POLR2K+POLR2L+POLR2M+POLR2M [SIGNOR; PMID 17135274]
- CDC73+CTR9+LEO1+PAF1+RTF1+SKIC8 complex activates POLR2A+POLR2B+POLR2C+POLR2D+POLR2E+POLR2F+POLR2G+POLR2H+POLR2I+POLR2J+POLR2J2+POLR2J3+POLR2K+POLR2L+POLR2M+POLR2M [SIGNOR; PMID 20178742]
- CHD8 (ATP-dependent chromatin remodeler CHD8) activates POLR2A+POLR2B+POLR2C+POLR2D+POLR2E+POLR2F+POLR2G+POLR2H+POLR2I+POLR2J+POLR2J2+POLR2J3+POLR2K+POLR2L+POLR2M+POLR2M [SIGNOR; PMID 19255092]
- GTF2A1+GTF2A2 complex activates POLR2A+POLR2B+POLR2C+POLR2D+POLR2E+POLR2F+POLR2G+POLR2H+POLR2I+POLR2J+POLR2J2+POLR2J3+POLR2K+POLR2L+POLR2M+POLR2M [SIGNOR; PMID 7724559]
- GTF2F1+GTF2F2 complex activates POLR2A+POLR2B+POLR2C+POLR2D+POLR2E+POLR2F+POLR2G+POLR2H+POLR2I+POLR2J+POLR2J2+POLR2J3+POLR2K+POLR2L+POLR2M+POLR2M [SIGNOR; PMID 18218714]
- MED1+MED10+MED11+MED14+MED15+MED16+MED17+MED18+MED19+MED20+MED21+MED22+MED23+MED24+MED25+MED26+MED27+MED28+MED29+MED30+MED31+MED4+MED6+MED7+MED8+MED9 complex activates POLR2A+POLR2B+POLR2C+POLR2D+POLR2E+POLR2F+POLR2G+POLR2H+POLR2I+POLR2J+POLR2J2+POLR2J3+POLR2K+POLR2L+POLR2M+POLR2M [SIGNOR; PMID 25693131]
- MYH9 (Myosin-9) activates POLR2A+POLR2B+POLR2C+POLR2D+POLR2E+POLR2F+POLR2G+POLR2H+POLR2I+POLR2J+POLR2J2+POLR2J3+POLR2K+POLR2L+POLR2M+POLR2M [SIGNOR; PMID 32685004]
- NELFA+NELFB+NELFCD+NELFE complex inhibits POLR2A+POLR2B+POLR2C+POLR2D+POLR2E+POLR2F+POLR2G+POLR2H+POLR2I+POLR2J+POLR2J2+POLR2J3+POLR2K+POLR2L+POLR2M+POLR2M [SIGNOR; PMID 18628398]
- PHF3 (PHD finger protein 3) inhibits POLR2A+POLR2B+POLR2C+POLR2D+POLR2E+POLR2F+POLR2G+POLR2H+POLR2I+POLR2J+POLR2J2+POLR2J3+POLR2K+POLR2L+POLR2M+POLR2M [SIGNOR; PMID 34667177]

Intercellular roles and location: intracellular